GCN5 enhances the osteogenic differentiation of PDLSCs
Protein acetylation and deacetylation: An important regulatory modification in gene transcription (Review). Can Xia, et al. Exp Ther Med. 2020 Oct;20(4):2923-2940. PMC7444376, Figure 3

GCN5 enhances the osteogenic differentiation of PDLSCs. GCN5 is a type of KAT that catalyzes the acetylation of H3K9 and H3K14, and promotes the expression of DKK1. As a secreted protein, DKK1 can form trimers with LRP5/6 and Kremen1/2, inhibit the Wnt/β-catenin pathway, and activate the Wnt/Ca2+pathway. The decrease of β-catenin and the increase of Ca2+ ultimately facilitates osteogenic differentiation of PDLSCs. GCN5, general control of amino acid synthesis protein 5; PDLSCs, periodontal ligament stem cells; KATs, lysine acetyltransferases; DKK1, dickkopf-related protein 1; LRP5/6, LDL-receptor-related protein 5/6.

Automatic matches of the figure's words to Homo sapiens gene names (unchecked): DKK1, KREMEN2, KREMEN1, LRP6, LRP5, CTNNB1
